Organism: Plasmodium falciparum 3D7
Source: Malaria Parasite Metabolic Pathways (MPMP)

Roles in the map and the genes that fill them:
- PF3D7_1458000: cysteine proteinase falcipain 1
- PF3D7_1115700: cysteine proteinase falcipain 2a falcipain 2
- PF3D7_1115300: falcipain 2' cysteine proteinase falcipain 2b
- PF3D7_1115400: cysteine proteinase falcipain 3
- PF3D7_1116700: dipeptidyl aminopeptidase 1 cathepsin C, homolog
- PF3D7_1247800: dipeptidyl aminopeptidase 2
- PF3D7_0404700: dipeptidyl aminopeptidase 3
- PF3D7_0208000
- PF3D7_0207900: serine repeat antigen 2
- PF3D7_0207800: serine repeat antigen 3
- PF3D7_0207700
- PF3D7_0207600: serine repeat antigen 5
- PF3D7_0207500: serine repeat antigen 6
- PF3D7_0207400: serine repeat antigen 7
- PF3D7_0207300: serine repeat antigen 8
- PF3D7_0902800: serine repeat antigen 9
- PF3D7_1362400: calpain
- PF3D7_1117100: ubiquitin carboxyl-terminal hydrolase uch54
- PF3D7_0104300: ubiquitin carboxyl-terminal hydrolase 1, putative
- PF3D7_0403500
- PF3D7_0413900: ubiquitin carboxyl-terminal hydrolase 13, putative
- PF3D7_0527200: ubiquitin carboxyl-terminal hydrolase 14
- PF3D7_0516700: ubiquitin carboxyl-terminal hydrolase 2, putative
- PF3D7_0726500
- PF3D7_0904600
- PF3D7_1317000: U4/U6.U5 tri-snRNP-associated protein 2, putative
- PF3D7_1414700: ubiquitin carboxyl-terminal hydrolase, putative
- PF3D7_1128700: GPI-anchor transamidase
- PF3D7_1354800: metacaspase 1
- PF3D7_1438400: metacaspase-2
- PF3D7_1233900: sentrin-specific protease 1
- PF3D7_0801700: sentrin-specific protease 2, putative
- PF3D7_0627500: protein DJ-1
- PF3D7_0309500: asparagine synthetase [glutamine-hydrolyzing], putative
- PF3D7_0809600: peptidase family C50, putative separase, putative
- PF3D7_0919200: PPPDE peptidase, putative
- PF3D7_0922400: para-aminobenzoic acid synthetase
- PF3D7_1006900: PPPDE peptidase, putative
- PF3D7_1012600: GMP synthase [glutamine-hydrolyzing]
- PF3D7_1025100: glutamine--fructose-6-phosphate aminotransferase [isomerizing], putative
- PF3D7_1031400
- PF3D7_1111900: Josephin domain-containing protein, putative
- PF3D7_1116200: pyridoxine biosynthesis protein PDX2
- PF3D7_1217900
- PF3D7_1226800: ataxin-3, putative
- PF3D7_1308200: carbamoyl phosphate synthetase
- PF3D7_1410200: CTP synthase
- PF3D7_1460400: ubiquitin carboxyl-terminal hydrolase isozyme L3
- PF3D7_1407900: plasmepsin I
- PF3D7_1408000: plasmepsin II
- PF3D7_1408100: plasmepsin III histo-aspartic protease
- PF3D7_1407800: plasmepsin IV
- PF3D7_1323500
- PF3D7_0311700
- PF3D7_1033800: plasmepsin VII
- PF3D7_1465700: plasmepsin viii, putative
- PF3D7_1430200
- PF3D7_0808200: plasmepsin X
- PF3D7_1234400: microgamete surface protein migs, putative
- PF3D7_1409300: DNA damage-inducible protein 1
- PF3D7_1457000: signal peptide peptidase
- PF3D7_0807700: serine protease DegP
- PF3D7_0321500: peptidase, putative
- PF3D7_0307400
- PF3D7_1436800: ATP-dependent Clp protease proteolytic subunit
- PF3D7_0816600: chaperone protein ClpB1
- PF3D7_1406600: ATP-dependent Clp protease regulatory subunit Clpc, putative
- PF3D7_1116800
- PF3D7_1414900: ATP-dependent protease, putative
- PF3D7_1320400: type I signal peptidase
- PF3D7_1331300: signal peptidase complex catalytic subunit SEC11
- PF3D7_0507500: subtilisin-like protease 1
- PF3D7_1136900: subtilisin-like protease 2
- PF3D7_0507200: subtilisin-like protease 3
- PF3D7_1114100: rhomboid protease ROM1
- PF3D7_0828000
- PF3D7_0506900: rhomboid protease ROM4
- PF3D7_1345200: rhomboid protease ROM6, putative
- PF3D7_1358300
- PF3D7_1411200: rhomboid protease ROM8
- PF3D7_0515100
- PF3D7_0618600: rhomboid protease ROM10
- PF3D7_0826200: alpha/beta hydrolase, putative
- PF3D7_0812200: trypsin-like serine protease, putative
- PF3D7_0805000: alpha/beta hydrolase, putative
- PF3D7_0812220: GTP-binding protein YihA3
- PF3D7_1032500: DER1-like protein, putative
- PF3D7_1401300: proline aminopeptidase
- PF3D7_1410100: alpha/beta hydrolase, putative
- PF3D7_1468500: derlin-1
- PF3D7_1001400: exported lipase 1
- PF3D7_0731800: alpha/beta hydrolase, putative gametocyte exported protein 8
- PF3D7_0403800: alpha/beta hydrolase, putative
- PF3D7_0301300
- PF3D7_1474800: proteasome subunit alpha type-1, putative
- PF3D7_0608500: proteasome subunit alpha type-2, putative
- PF3D7_0317000: proteasome subunit alpha type-3, putative
- PF3D7_1353800: proteasome subunit alpha type-4, putative
- PF3D7_0727400: proteasome subunit alpha type-5, putative
- PF3D7_0807500: proteasome subunit alpha type-6, putative
- PF3D7_1353900: proteasome subunit alpha type-7, putative
- PF3D7_0518300: proteasome subunit beta type-1, putative
- PF3D7_0803800: proteasome subunit beta type-4
- PF3D7_0108000
- PF3D7_1470900: proteasome subunit beta type-2, putative
- PF3D7_0931800: proteasome subunit beta type-6, putative
- PF3D7_1328100: proteasome subunit beta type-7, putative
- PF3D7_1011400: proteasome subunit beta type-5
- PF3D7_1230400: ATP-dependent protease subunit ClpQ
- PF3D7_1311800: M1-family alanyl aminopeptidase
- PF3D7_1005700: peptidase
- PF3D7_1337000: mitochondrial intermediate peptidase, putative
- PF3D7_0523100
- PF3D7_0933600: cytochrome b-c1 complex subunit 1, putative
- PF3D7_1118300: insulinase, putative
- PF3D7_1121800
- PF3D7_1360800: falcilysin
- PF3D7_1440200: stromal-processing peptidase, putative
- PF3D7_1446200: M17 leucyl aminopeptidase
- PF3D7_0932300: M18 aspartyl aminopeptidase
- PF3D7_1030600: tRNA N6-adenosine threonylcarbamoyltransferase
- PF3D7_0804400: methionine aminopeptidase 1c, putative
- PF3D7_1015300: methionine aminopeptidase 1b, putative
- PF3D7_1434600
- PF3D7_1454400: aminopeptidase P
- PF3D7_1239700: ATP-dependent zinc metalloprotease FTSH 1
- PF3D7_1464900: ATP-dependent zinc metalloprotease FTSH, putative
- PF3D7_1119600
- PF3D7_0103400: zinc-carboxypeptidase, putative
- PF3D7_0517400: FACT complex subunit SPT16, putative
- PF3D7_0527300: methionine aminopeptidase 1a, putative
- PF3D7_0912900: 26S proteasome regulatory subunit RPN8, putative
- PF3D7_0913500: apicoplast-minus ipp-rescued 4
- PF3D7_0918300
- PF3D7_1005600: DnaJ protein, putative
- PF3D7_1009500: metalloprotease
- PF3D7_1305600: site-2 protease s2p, putative
- PF3D7_1368100: 26S proteasome regulatory subunit RPN11, putative
- PF3D7_1428300: proliferation-associated protein 2g4, putative
- PF3D7_1441700: mitochondrial inner membrane protease atp23, putative
- PF3D7_1472400: M1-family alanyl aminopeptidase, putative

The pathway described above is: Peptidases and proteases

Category: Biochemistry > Post-translational - Single amino acid modification
